Ube2j2 (MGI:MGI:2153608)
GO-CAM causal activity model. Organism: Mus musculus.

Annotated activities:
- Ube2j2 has ubiquitin conjugating enzyme activity [GO_REF:0000008]
Other statements:
- Ube2j2 (located in endoplasmic reticulum) [PMID 11278356]